Reaction: H2O + Acceptor + N,N-Dimethylglycine <-> Formaldehyde + Sarcosine + Reduced acceptor (SABIO-RK)